LIPA (Homo sapiens): relations recorded in HumanCyc
These relations were computed from reaction records, so a cited paper may support only one of the underlying steps.

LIPA catalyses a step that follows the step catalysed by LCAT [PMID 11435418, 11966470].
LIPA catalyses a step that precedes the step catalysed by LCAT [PMID 11435418, 11966470].
LIPA controls consumption of steroid ester.
LIPA controls production of fatty acid [PMID 1718995, 8112342, 8146180, 9705237, 25699256]; sterol.